MNXR143753: endo-beta-mannosidase

Reaction: a alpha-D-mannosyl-(1->6)-beta-D-mannosyl-(1->4)-N-acetyl-beta-D-glucosaminyl-(1->4)-N-acetyl-beta-D-glucosaminyl-[protein] + H2O = an N-acetyl-beta-D-glucosaminyl-(1->4)-N-acetyl-beta-D-glucosaminyl-[protein] + alpha-D-Manp-(1->6)-alpha-D-Manp
Mass and charge balanced.
Compounds:
- a alpha-D-mannosyl-(1->6)-beta-D-mannosyl-(1->4)-N-acetyl-beta-D-glucosaminyl-(1->4)-N-acetyl-beta-D-glucosaminyl-[protein] (MNXM16895; metacycM:CPD-7263), C31H50N3O22*3, charge 0, SMILES [*]N[C@H](C([*])=O)C([*])O[C@@H]1O[C@H](CO)[C@H](O[C@@H]2O[C@@H](CO)[C@H](O[C@H]3O[C@@H](CO[C@H]4O[C@H](CO)[C@@H](O)[C@H](O)[C@@H]4O)[C@H](O)[C@H](O)[C@@H]3O)[C@H](O)[C@H]2NC(C)=O)[C@@H](O)[C@H]1NC(C)=O
- H2O (WATER; mnx:WATER), H2O, charge 0, SMILES [H]O[H]
- an N-acetyl-beta-D-glucosaminyl-(1->4)-N-acetyl-beta-D-glucosaminyl-[protein] (MNXM16896; metacycM:CPD-7265), C19H30N3O12*3, charge 0, SMILES [*]N[C@H](C([*])=O)C([*])O[C@@H]1O[C@H](CO)[C@H](O[C@@H]2O[C@@H](CO)[C@H](O)[C@H](O)[C@H]2NC(C)=O)[C@@H](O)[C@H]1NC(C)=O
- alpha-D-Manp-(1->6)-alpha-D-Manp (MNXM737199; chebi:62357), C12H22O11, charge 0, SMILES OC[C@H]1O[C@H](OC[C@H]2O[C@H](O)[C@@H](O)[C@@H](O)[C@@H]2O)[C@@H](O)[C@@H](O)[C@@H]1O
EC numbers: 3.2.1.152 (mannosylglycoprotein endo-beta-mannosidase)

The same reaction in each source database:
- MetaCyc 3.2.1.152-RXN: a alpha-D-mannosyl-(1->6)-beta-D-mannosyl-(1->4)-N-acetyl-beta-D-glucosaminyl-(1->4)-N-acetyl-beta-D-glucosaminyl-[protein] + H2O => alpha-1,6-D mannobiose + an N-acetyl-beta-D-glucosaminyl-(1->4)-N-acetyl-beta-D-glucosaminyl-[protein]
- ModelSEED rxn17931 (endo-beta-mannosidase; 3.2.1.152-RXN.c; mannosylglycoprotein endo-beta-mannosidase): H2O + CPD-7263 = Mannobiose + CPD-7265
- ModelSEED rxn41516: H2O + CPD-7263 = alpha1,6-D mannobiose + CPD-7265
